Control of the HiNF-P/p220NPATpathway by p57KIP2
CDK inhibitors selectively diminish cell cycle controlled activation of the histone H4 gene promoter by p220NPAT and HiNF-P. Partha Mitra, et al. J Cell Physiol. ;219(2):438-448. PMC2981436, F9

Control of the HiNF-P/p220NPATpathway by p57KIP2. Histone H4 gene transcription is controlled by the HiNF-P/p220NPAT complex that is activated in parallel to the E2F/pRB pathway that controls transcription of genes involved in nucleotide metabolism and DNA synthesis. Both pathways are responsive to growth factor dependent induction of CDK2/cyclin E at the R-point, and thus sensitive to the levels of CDK inhibitors. The findings in this study suggest that while p57KIP2 is not a strong CDK inhibitor, it can effectively inhibit CDK phosphorylation of p220NPAT through direct protein/protein interactions. It is possible that p57KIP2 can be recruited to histone gene promoters through interaction with the HiNF-P/p220NPAT complex.
